Reaction: neoabietadienal + NADP(+) + H2O = eicosanoate + NADPH
Not balanced or not checked.
Compounds:
- neoabietadienal (MNXM165010; metacycM:CPD-8711), C20H30O, charge 0, SMILES CC(C)=C1C=C2CCC3[C@](C)(CCC[C@@]3(C)C=O)[C@H]2CC1
- NADP(+) (MNXM5; chebi:58349), C21H25N7O17P3, charge -3, SMILES NC(=O)C1=CC=C[N+]([C@@H]2O[C@H](COP(=O)([O-])OP(=O)([O-])OC[C@H]3O[C@@H](N4C=NC5=C4N=CN=C5N)[C@H](OP(=O)([O-])[O-])[C@@H]3O)[C@@H](O)[C@H]2O)=C1
- H2O (WATER; mnx:WATER), H2O, charge 0, SMILES [H]O[H]
- eicosanoate (MNXM2976; chebi:32360), C20H39O2, charge -1, SMILES CCCCCCCCCCCCCCCCCCCC(=O)[O-]
- NADPH (MNXM738702; chebi:57783), C21H26N7O17P3, charge -4, SMILES NC(=O)C1=CN([C@@H]2O[C@H](COP(=O)([O-])OP(=O)([O-])OC[C@H]3O[C@@H](N4C=NC5=C4N=CN=C5N)[C@H](OP(=O)([O-])[O-])[C@@H]3O)[C@@H](O)[C@H]2O)C=CC1

The same reaction in each source database:
- ModelSEED: H2O + NADP + 8 H+ + neoabietadienal = NADPH + Arachidic acid

Names: aldehyde dehydrogenase [NAD(P)+]; ALDEHYDE-DEHYDROGENASE-NADORNOP+-RXN.c.metaexp.ARACHIDIC_ACID_CPD-8711_NADP_NADPH; ALDH; aldehyde:NAD(P)+ oxidoreductase; aldehyde dehydrogenase [NAD(P)(+)]
EC numbers: 1.2.1.5 (aldehyde dehydrogenase [NAD(P)(+)])
Source identifiers: ModelSEED rxn36367
MetaNetX MNXR181685
